RHEA:16141: 3''-deamino-3''-oxonicotianamine reductase

Enzyme classification: EC 1.1.1.285, 3''-deamino-3''-oxonicotianamine reductase
Equation: 2'-deoxymugineate + NAD(+) = 3''-deamino-3''-oxonicotianamine + NADH + H(+)
Left side:
- 2'-deoxymugineate: CHEBI:58487; formula C12H19N2O7, charge -1; SMILES O=C([O-])[C@H](CC[NH+]1CC[C@H]1C(=O)[O-])[NH2+]CC[C@H](O)C(=O)[O-]
- NAD(+) [NAD(1−)]: CHEBI:57540; formula C21H26N7O14P2, charge -1; SMILES NC(=O)c1ccc[n+]([C@@H]2O[C@H](COP(=O)([O-])OP(=O)([O-])OC[C@H]3O[C@@H](n4cnc5c(N)ncnc54)[C@H](O)[C@@H]3O)[C@@H](O)[C@H]2O)c1
Right side:
- 3''-deamino-3''-oxonicotianamine [3''-deamino-3''-oxonicotianaminium(1−)]: CHEBI:58685; formula C12H17N2O7, charge -1; SMILES O=C([O-])C(=O)CC[NH2+][C@@H](CC[NH+]1CC[C@H]1C(=O)[O-])C(=O)[O-]
- NADH [NADH(2−)]: CHEBI:57945; formula C21H27N7O14P2, charge -2; SMILES NC(=O)C1=CN([C@@H]2O[C@H](COP(=O)([O-])OP(=O)([O-])OC[C@H]3O[C@@H](n4cnc5c(N)ncnc54)[C@H](O)[C@@H]3O)[C@@H](O)[C@H]2O)C=CC1
- H(+) [hydron]: CHEBI:15378; formula H, charge 1; SMILES [H+]
Reaction SMILES (left to right): O=C([O-])[C@H](CC[NH+]1CC[C@H]1C(=O)[O-])[NH2+]CC[C@H](O)C(=O)[O-].NC(=O)C1=CC=C[N+]([C@@H]2O[C@H](COP(=O)([O-])OP(=O)([O-])OC[C@H]3O[C@@H](N4C=NC5=C4N=CN=C5N)[C@H](O)[C@@H]3O)[C@@H](O)[C@H]2O)=C1>>O=C([O-])C(=O)CC[NH2+][C@@H](CC[NH+]1CC[C@H]1C(=O)[O-])C(=O)[O-].NC(=O)C1=CN([C@@H]2O[C@H](COP(=O)([O-])OP(=O)([O-])OC[C@H]3O[C@@H](N4C=NC5=C4N=CN=C5N)[C@H](O)[C@@H]3O)[C@@H](O)[C@H]2O)C=CC1.[H+]
Status: approved, chemically balanced.
Gene Ontology function: GO:0033707 3''-deamino-3''-oxonicotianamine reductase activity
Cross-references: MetaCyc 1.1.1.285-RXN; KEGG R07141

Enzymes curated in Swiss-Prot (6 proteins, 4 organisms):
- Hordeum vulgare (Barley): DMAS1, Deoxymugineic acid synthase 1 (Q0PCF4; experimental; PMID:16667646, PMID:16926158)
- Oryza sativa subsp. japonica (Rice): DMAS1, Deoxymugineic acid synthase 1 (Q10PE7; experimental; PMID:16926158)
- Triticum aestivum (Wheat): DMAS1-B, Deoxymugineic acid synthase 1-B (A0A1D5XGW0; by similarity); DMAS1-D, Deoxymugineic acid synthase 1-D (A0A1X9QHJ0; by similarity); DMAS1-A, Deoxymugineic acid synthase 1-A (W5DYE3; experimental; PMID:16926158)
- Zea mays (Maize): DMAS1, Deoxymugineic acid synthase 1 (B4F9A4; experimental; PMID:16926158)

Literature: PMID:16667646
